Curated chemical-gene interactions, Comparative Toxicogenomics Database
Organism: Rattus norvegicus

The compound affects the localization of protein:
- Aifm1 (PMID 19146853)

Effects on cell and tissue processes:
- the compound results in increased apoptotic process, in Retinal Vessels, Endothelial Cells, Cell Line (PMID 19146853)

Compound: NOC 18 (MeSH C093285)
